Text mining of the figure suggests these Homo sapiens genes: AR, GRK5, HDAC5

Caption: Following binding with the MR, aldosterone recruits the β-arrestin/c-Src complex thus inducing the endocytosis of the AT1R and then leading to the activation of ‘genomic' and ‘non-genomic' pathways. GRK5 is part of genomic pathway since following AT1R activation, it binds to the Ca2+-CaM and translocates into the nucleus of the cardiomyocyte. Then, GRK5 acts as a HDAC5 kinase increasing the transcription of hypertrophic genes (that is, MEF2). In contrast, GRK2 is mainly involved in the non-genomic response to aldosterone stimulation. In fact, this kinase following NADPH oxidases and ERK activation is phosphorylated at ser670, and following the binding to the chaperone HSP90, GRK2 translocates to mitochondria, where it increases myocyte apoptosis. Aldosterone through GPER activation activates a parallel signalling that inhibits the phosphorylation of GRK2 and the subsequent ROS generation. Thus, GRK2 and GRK5 participate to ventricular dysfunction and heart failure progression downstream of hyper-aldosteronism. Treatment of cardiomyocytes with MR or AT1R antagonists or with βARKct and also knockdown of GRK2 or GRK5 them self inhibit the MR/AT1R signalling axis.
Paper: Myocardial pathology induced by aldosterone is dependent on non-canonical activities of G protein-coupled receptor kinases. Alessandro Cannavo, et al. Nat Commun. 2016;7:10877. PMC4778065, Figure 9
Pathway figure: Myocardial pathology induced by aldosterone is dependent on non-canonical activities of G protein-coupled receptor kinases
